Pyrogallol
Ovis aries, Comparative Toxicogenomics Database, MeSH D011748

Effects on cell and tissue processes:
- Pyrogallol results in decreased alditol:NADP+ 1-oxidoreductase activity, in Kidney (PMID 28557170)
